Reaction: diphosphate + an L-cysteinyl-[PCP2 domain within HctF NRPS] + AMP = a holo PCP2 domain within [HctF NRPS] + ATP + L-cysteine
Mass and charge balanced.
Compounds:
- diphosphate (MNXM11; chebi:33019), HO7P2, charge -3, SMILES [H]OP(=O)([O-])OP(=O)([O-])[O-]
- an L-cysteinyl-[PCP2 domain within HctF NRPS] (MNXM1562839; metacycM:Cys-HctF-PCP2), C17H31N4O9PS2*2, charge 0, SMILES [*]N[C@@H](COP(=O)([O-])OCC(C)(C)[C@@H](O)C(=O)NCCC(=O)NCCSC(=O)[C@@H]([NH3+])CS)C([*])=O
- AMP (MNXM728294; chebi:456215), C10H12N5O7P, charge -2, SMILES NC1=NC=NC2=C1N=CN2[C@@H]1O[C@H](COP(=O)([O-])[O-])[C@@H](O)[C@H]1O
- a holo PCP2 domain within [HctF NRPS] (MNXM1562909; metacycM:HctF-PCP2-Domain), C14H25N3O8PS*2, charge -1, SMILES [*]N[C@@H](COP(=O)([O-])OCC(C)(C)[C@@H](O)C(=O)NCCC(=O)NCCS)C([*])=O
- ATP (MNXM3; chebi:30616), C10H12N5O13P3, charge -4, SMILES NC1=NC=NC2=C1N=CN2[C@@H]1O[C@H](COP(=O)([O-])OP(=O)([O-])OP(=O)([O-])[O-])[C@@H](O)[C@H]1O
- L-cysteine (MNXM738068; chebi:35235), C3H7NO2S, charge 0, SMILES [NH3+][C@@H](CS)C(=O)[O-]

The same reaction in each source database:
- MetaCyc: L-cysteine + a holo PCP2 domain within [HctF NRPS] + ATP => an L-cysteinyl-[PCP2 domain within HctF NRPS] + AMP + diphosphate

Names: L-cysteine--[L-cysteinyl-carrier protein] ligase
EC numbers: 6.2.1.69 (L-cysteine--[L-cysteinyl-carrier protein] ligase)
Source identifiers: MetaCyc RXN-23065
MetaNetX MNXR199757
